Pathway figure: Bone marrow mesenchymal stem cells facilitate diabetic wound healing through the restoration of epidermal cell autophagy via the HIF-1A/TGFB1/SMAD pathway
Paper: Bone marrow mesenchymal stem cells facilitate diabetic wound healing through the restoration of epidermal cell autophagy via the HIF-1α/TGF-β1/SMAD pathway. Yan Shi, et al. Stem Cell Res Ther. 2022;13:314. PMC9284495, F7
Text mining of the figure suggests these Homo sapiens genes: SMAD4, SMAD3, SMAD2
Text mining of the figure suggests these Mus musculus genes: Hif1a, Smad4, Smad3, Smad2

Caption: Schematic of epidermal cell autophagy activation by hypoxic hBMSCs: the primary event in this process is HIF-1α expression in hBMSCs in response to hypoxic conditions, which in turn drives TGF-β1 expression and secretion in hypoxic hBMSCs. Then, TGF-β1 from hBMSCs binds to the membrane-associated TGF-β receptors on epidermal cells and subsequently stimulates SMAD2/SMAD3 through direct phosphorylation, which further forms a trimer with SMAD4, and the complex is transferred to the epidermal cell nucleus. Activation of the SMAD pathway, in turn, induces autophagy in HaCaT cells
